Amino Sugar Metabolism (SMP0000045, PW000008)

Organism: Homo sapiens
Category: Metabolite Pathway / Metabolic

Reactions and transport
1. D-Fructose + Adenosine triphosphate => Fructose 6-phosphate + Adenosine diphosphate; enzyme: Hexokinase-1 (HK1); EC 2.7.1.1; in Mitochondrial Outer Membrane
2. L-Glutamine + Fructose 6-phosphate => Glucosamine 6-phosphate + L-Glutamic acid; enzyme: Glutamine--fructose-6-phosphate aminotransferase (GFPT1); EC 2.6.1.16; in Cytoplasm
3. Glucosamine 6-phosphate + Water => Ammonia + Fructose 6-phosphate; enzyme: Glucosamine-6-phosphate isomerase 1 (GNPDA1); EC 3.5.99.6; in Cytoplasm
4. Glucosamine 6-phosphate + Acetyl-CoA => N-Acetyl-D-Glucosamine 6-Phosphate + Coenzyme A; enzyme: Glucosamine 6-phosphate N-acetyltransferase (GNPNAT1); EC 2.3.1.4; in Cytoplasm
5. N-Acetyl-D-Glucosamine 6-Phosphate <=> N-Acetyl-glucosamine 1-phosphate; enzyme: Phosphoacetylglucosamine mutase (PGM3); EC 5.4.2.3; in Cytoplasm
6. Uridine triphosphate + N-Acetyl-glucosamine 1-phosphate => Uridine diphosphate-N-acetylglucosamine + Pyrophosphate; enzyme: UDP-N-acetylhexosamine pyrophosphorylase (UAP1); in Cytoplasm
7. Uridine diphosphate-N-acetylglucosamine + Water => N-Acetylmannosamine + Uridine 5'-diphosphate; enzyme: Bifunctional UDP-N-acetyl glucosamine 2-epimerase / N-acetylmannosamine kinase (GNE); in Cytoplasm
8. N-Acetylmannosamine + Adenosine triphosphate => N-Acetyl-D-mannosamine 6-phosphate + Adenosine diphosphate; enzyme: Bifunctional UDP-N-acetyl glucosamine 2-epimerase / N-acetylmannosamine kinase (GNE); in Cytoplasm
9. N-Acetyl-D-mannosamine 6-phosphate + Water + Phosphoenolpyruvic acid <=> N-Acetylneuraminate 9-phosphate + Phosphate; enzyme: Sialic acid synthase (NANS); in Cytoplasm
10. N-Acetylneuraminate 9-phosphate + Water => N-Acetylneuraminic acid + Phosphate; enzyme: N-acylneuraminate-9-phosphatase (NANP); EC 3.1.3.29; in Cytoplasm
11. Transport: N-Acetylneuraminic acid [Cytosol] => N-Acetylneuraminic acid [Lysosome]; transporter: Sialin (SLC17A5)
12. N-Acetylneuraminic acid + Cytidine triphosphate <=> Pyrophosphate + Cytidine monophosphate N-acetylneuraminic acid; enzyme: N-acylneuraminate cytidylyltransferase (CMAS); EC 2.7.7.43; in Nucleus
13. N-Acetylneuraminic acid => Pyruvic acid + N-Acetylmannosamine; enzyme: N-acetylneuraminate lyase (NPL); EC 4.1.3.3; in Cytoplasm
14. N-Acetylmannosamine + Water + Phosphoenolpyruvic acid => N-Acetylneuraminic acid + Phosphate; enzyme: Sialic acid synthase (NANS); in Cytoplasm
15. N-Acetyl-D-Glucosamine 6-Phosphate + Water => Glucosamine 6-phosphate + Acetic acid; enzyme: Putative N-acetylglucosamine-6-phosphate deacetylase (AMDHD2); EC 3.5.1.25; in Cytoplasm
16. Glucosamine + Adenosine triphosphate => Glucosamine 6-phosphate + Adenosine diphosphate; enzyme: Hexokinase-1 (HK1); EC 2.7.1.1; in Mitochondrial Outer Membrane
17. Chitin => N-Acetyl-D-glucosamine; enzyme: Chitotriosidase-1 (CHIT1); EC 3.2.1.14; in Lysosome
18. Transport: N-Acetyl-D-glucosamine [Cytoplasm] => N-Acetyl-D-glucosamine [Lysosome]
19. N-Acetyl-D-glucosamine <=> N-Acetylmannosamine; enzyme: N-acylglucosamine 2-epimerase (RENBP); EC 5.1.3.8; in Cytoplasm
20. N-Acetyl-D-glucosamine + Adenosine triphosphate <=> N-Acetyl-D-Glucosamine 6-Phosphate + Adenosine diphosphate; enzyme: N-acetyl-D-glucosamine kinase (NAGK); EC 2.7.1.59; in Cytoplasm
21. Chitin => Chitobiose; enzyme: Chitotriosidase-1 (CHIT1); EC 3.2.1.14; in Lysosome
22. Water + Chitobiose => 2 N-Acetyl-D-glucosamine; enzyme: Beta-hexosaminidase subunit alpha (HEXA); EC 3.2.1.52; in Lysosome

Proteins
N-acylneuraminate cytidylyltransferase (CMAS, Q8NFW8); N-acylglucosamine 2-epimerase (RENBP, P51606); Hexokinase-1 (HK1, P19367); Sialic acid synthase (NANS, Q9NR45); Glucosamine-6-phosphate isomerase 1 (GNPDA1, P46926); Bifunctional UDP-N-acetylglucosamine 2-epimerase/N-acetylmannosamine kinase (GNE, Q9Y223); Glutamine--fructose-6-phosphate aminotransferase [isomerizing] 1 (GFPT1, Q06210); Chitotriosidase-1 (CHIT1, Q13231); N-acetyl-D-glucosamine kinase (NAGK, Q9UJ70); Phosphoacetylglucosamine mutase (PGM3, O95394); UDP-N-acetylhexosamine pyrophosphorylase (UAP1, Q16222); Sialin (SLC17A5, Q9NRA2); Beta-hexosaminidase subunit alpha (HEXA, P06865); N-acetylneuraminate lyase (NPL, Q9BXD5); N-acylneuraminate-9-phosphatase (NANP, Q8TBE9); Putative N-acetylglucosamine-6-phosphate deacetylase (AMDHD2, Q9Y303); Glucosamine 6-phosphate N-acetyltransferase (GNPNAT1, Q96EK6)

Metabolites
Acetic acid; Acetyl-CoA; Adenosine diphosphate; Adenosine triphosphate; Ammonia; Chitin; Chitobiose; Coenzyme A; Cytidine monophosphate N-acetylneuraminic acid; Cytidine triphosphate; D-Fructose; Fructose 6-phosphate; Glucosamine; Glucosamine 6-phosphate; L-Glutamic acid; L-Glutamine; N-Acetyl-D-Glucosamine 6-Phosphate; N-Acetyl-D-glucosamine; N-Acetyl-D-mannosamine 6-phosphate; N-Acetyl-glucosamine 1-phosphate; N-Acetylmannosamine; N-Acetylneuraminate 9-phosphate; N-Acetylneuraminic acid; Phosphate; Phosphoenolpyruvic acid; Pyrophosphate; Pyruvic acid; Uridine 5'-diphosphate; Uridine diphosphate-N-acetylglucosamine; Uridine triphosphate; Water

Summary
Amino sugars are sugar molecules containing an amine group. They make up many polysaccharides including, glycosaminoglycans or mucopolysaccharides.

References
PMID 16748597, PMID 7592832, PMID 14702039, PMID 16710414, PMID 1833974, PMID 2933746, PMID 2952641, PMID 10824116